Organism: Homo sapiens

Ligands in cell-cell communication lists:
NPW (Neuropeptide W): listed by CellPhoneDB (via LIANA), CellPhoneDB v5, CellTalkDB, ConnectomeDB2025, Guide to Pharmacology (via LIANA), HPMR (via LIANA), LIANA consensus, LRdb, NicheNet v1, NicheNet v2, OmniPath ligrecextra, Pavlicev 2017, Ramilowski 2015, connectomeDB2020, iTALK; Signaling by Neuropeptide precursor; ligand-receptor; secreted ligand; literature supported; stimulation; PMID 12130646, 12401809, 12719537
NPB (Neuropeptide B): listed by CellPhoneDB (via LIANA), CellPhoneDB v5, CellTalkDB, ConnectomeDB2025, Guide to Pharmacology (via LIANA), LIANA consensus, LRdb, NicheNet v1, NicheNet v2, OmniPath ligrecextra, Pavlicev 2017, Ramilowski 2015, connectomeDB2020, iTALK; Signaling by Neuropeptide precursor; ligand-receptor; secreted ligand; literature supported; stimulation; PMID 12401809
(-)-Morphine: listed by MetaLinksDB; metabolite binding; score 382
2-Arachidonyl Glycerol ether: listed by MetaLinksDB; metabolite binding; score 205
Acetaldehyde: listed by MetaLinksDB; metabolite binding; score 322
Acetylcholine: listed by MetaLinksDB; metabolite activation; score 921
Adenosine: listed by MetaLinksDB; metabolite binding; score 921
Alfentanil: listed by MetaLinksDB; metabolite binding; score 273
Amitriptyline: listed by MetaLinksDB; metabolite binding; score 286
Amoxapine: listed by MetaLinksDB; metabolite binding; score 214
Amphetamine: listed by MetaLinksDB; metabolite binding; score 275
Anandamide: listed by MetaLinksDB; metabolite binding; score 211
Carvedilol: listed by MetaLinksDB; metabolite binding; score 274
Chlorpromazine: listed by MetaLinksDB; metabolite binding; score 267
Ciprofloxacin: listed by MetaLinksDB; metabolite binding; score 282
Clenbuterol: listed by MetaLinksDB; metabolite binding; score 276
Cyclohexylamine: listed by MetaLinksDB; metabolite binding; score 307
D-Mannose: listed by MetaLinksDB; metabolite binding; score 322
Desipramine: listed by MetaLinksDB; metabolite binding; score 280
Dopamine: listed by MetaLinksDB; metabolite binding; score 925
Glycine: listed by MetaLinksDB; metabolite binding; score 283
Histamine: listed by MetaLinksDB; metabolite binding; score 935; metabolite activation
MG(0:0/20:4(5Z,8Z,11Z,14Z)/0:0): listed by MetaLinksDB; metabolite binding; score 910
Norepinephrine: listed by MetaLinksDB; metabolite binding; score 922
Nortriptyline: listed by MetaLinksDB; metabolite binding; score 286
Oxymetazoline: listed by MetaLinksDB; metabolite binding; score 270
PA(16:0/16:0): listed by MetaLinksDB; metabolite binding; score 322
PE(16:0/16:0): listed by MetaLinksDB; metabolite binding; score 322
Palmitic acid: listed by MetaLinksDB; metabolite binding; score 467; metabolite activation
Polyoxyethylene 40 monostearate: listed by MetaLinksDB; metabolite binding; score 287
Prazosin: listed by MetaLinksDB; metabolite binding; score 366
Prostaglandin E1: listed by MetaLinksDB; metabolite binding; score 271
Prostaglandin E2: listed by MetaLinksDB; metabolite binding; score 928
Retinal: listed by MetaLinksDB; metabolite binding; score 322
Serotonin: listed by MetaLinksDB; metabolite binding; score 934
Tamsulosin: listed by MetaLinksDB; metabolite binding; score 325
Thioproperazine: listed by MetaLinksDB; metabolite binding; score 275
Thymidine: listed by MetaLinksDB; metabolite binding; score 205
Trazodone: listed by MetaLinksDB; metabolite binding; score 209
Trehalose: listed by MetaLinksDB; metabolite binding; score 322
Valsartan: listed by MetaLinksDB; metabolite binding; score 417; metabolite activation
beta-Ionone: listed by MetaLinksDB; metabolite binding; score 322

Receptor: NPBWR2
Protein name: Neuropeptides B/W receptor type 2